5-ethylphenazine (cpd30730) in ModelSEED biochemistry

formula C14H14N2, charge 0, mass 210.0

Formed in:
- 5-ethylphenazine [inside] <=> 5-ethylphenazine [outside] (rxn39161)